MNXR186120: reaction in the MetaNetX namespace

Reaction: 4alpha,14alpha-dimethyl-porifersta-8,25(27)-dienol = obtusifoliol
Not balanced or not checked.
Compounds:
- 4alpha,14alpha-dimethyl-porifersta-8,25(27)-dienol (MNXM114459; metacycM:CPD-14905), C31H52O, charge 0, SMILES C=C(C)[C@@H](CC)CC[C@@H](C)[C@H]1CC[C@@]2(C)C3=C(CC[C@]12C)[C@@]1(C)CC[C@H](O)[C@@H](C)[C@@H]1CC3
- obtusifoliol (MNXM732526; chebi:17791), C30H50O, charge 0, SMILES C=C(CC[C@@H](C)[C@H]1CC[C@@]2(C)C3=C(CC[C@]12C)[C@@]1(C)CC[C@H](O)[C@@H](C)[C@@H]1CC3)C(C)C

The same reaction in each source database:
- ModelSEED rxn45120: Obtusifoliol = 4alpha,14alpha-dimethyl-porifersta-8,25(27)-dienol
